# Slitrk1
Organism: Rattus norvegicus

Receptors in cell-cell communication lists:
Ptprd: listed by ConnectomeDB2025; inferred from the human pair; PMID 23345436
Ptprs (Receptor-type tyrosine-protein phosphatase S): listed by ConnectomeDB2025; PMID 23345436, 29934346